# CcpA regulon

Organism: Streptococcus gordonii str. Challis substr. CH1
Source: RegPrecise 3
Regulator type: Transcription factor
Size: 134 genes in 69 operons
Method: comparative genomics reconstruction; positions are relative to the first gene's start codon

Regulated operons:
Operon ascB
  Site: AAGAAAAGGTTTACAG at -68 (score 4.2)
  ascB (SGO_0297): 6-phospho-beta-glucosidase (EC 3.2.1.86)
Operon celX-celY-celZ
  Sites: ATAAAAGCGCTTTCAT at -64 (score 5.1); AAATAAACGTTGTTAA at -41 (score 3.8)
  celX (SGO_1791): Cellobiose-specific PTS system, IIA component (EC 2.7.1.69)
  celY (SGO_1790): Cellobiose-specific PTS system, cellobiose-specific IIB component (EC 2.7.1.69)
  celZ (SGO_1789): Cellobiose-specific PTS system, IIC component (EC 2.7.1.69)
Operon galK-galT
  Site: AAGAAAACGATTACAA at -48 (score 4.8)
  galK (SGO_0932): Galactokinase (EC 2.7.1.6)
  galT (SGO_0933): Galactose-1-phosphate uridylyltransferase (EC 2.7.7.10)
Operon fucA
  Site: AAGAAAGCGTTTTAAA at -39 (score 4.9)
  fucA (SGO_0150): Alpha-L-fucosidase (EC 3.2.1.51)
Operon aspC
  Site: TTGTAAACCTTTTCAT at -229 (score 4.7)
  aspC (SGO_0429): Aspartate aminotransferase (EC 2.6.1.1)
Operon fbp
  Site: ATATAAGCGTATTTTA at 8 (score 3.9)
  fbp (SGO_0813): Fructose-1,6-bisphosphatase, Bacillus type (EC 3.1.3.11)
Operon manR
  Site: AAGAAAACTCTTTCAT at -122 (score 4.5)
  manR (SGO_0042): Predicted N-acetylgalactosamine utilization transcriptional regulator ManR, GntR family
Operon hexB
  Site: AAGAAACCGTTTACAT at -53 (score 4.8)
  hexB (SGO_0405): Beta-hexosaminidase (EC 3.2.1.52)
Operon bglA
  Sites: TTGAAAGCGTTGTCAA at -145 (score 4.9); AAAACAGCGCTTTCTT at -57 (score 4.2)
  bglA (SGO_1582): 6-phospho-beta-glucosidase (EC 3.2.1.86)
Operon SUB1370
  Site: TTGAAAACGATTACAA at -63 (score 5)
  SUB1370 (SGO_0388): Hypothetical protein / zinc carboxypeptidase
Operon scrA
  Sites: TAGTAAACGTTTTCTG at -162 (score 4.6); ATAAAATCGCTTTCAA at -52 (score 4.8)
  scrA (SGO_1857): Sucrose-specific PTS system, IIABC component (EC 2.7.1.69)
Operon drrA-drrB-drrC
  Site: AGGCAAACGCTTGCAT at -154 (score 3.9)
  drrA (SGO_1744): Daunorubicin resistance ATP-binding protein drrA
  drrB (SGO_1743): Daunorubicin resistance transmembrane protein drrB
  drrC (SGO_1742): Daunorubicin resistance transmembrane protein drrC
Operon glpK-glpD-glpF
  Site: AAGAAAGCGTTTTATT at -74 (score 4.8)
  glpK (SGO_0632): Glycerol kinase (EC 2.7.1.30)
  glpD (SGO_0631): Alpha-glycerophosphate oxidase (EC 1.1.3.21)
  glpF (SGO_0630): Glycerol uptake facilitator protein
Operon idlD
  Site: ATGAAAAGGCTTACAA at -49 (score 4.7)
  idlD (SGO_0440): L-iditol 2-dehydrogenase (EC 1.1.1.14)
Operon lacA1-lacB1-lacC1-lacD1-gatA-gatB-gatC
  Site: AAGAAAGCGTTTTACT at -54 (score 4.4)
  lacA1 (SGO_1526): Galactose-6-phosphate isomerase, LacA subunit (EC 5.3.1.26)
  lacB1 (SGO_1525): Galactose-6-phosphate isomerase, LacB subunit (EC 5.3.1.26)
  lacC1 (SGO_1524): Putative tagatose-6-phosphate kinase
  lacD1 (SGO_1523): Tagatose 1,6-diphosphate aldolase (EC 4.1.2.40)
  gatA (SGO_1522): PTS system, galactose-specific IIA component (EC 2.7.1.69)
  gatB (SGO_1521): PTS system, galactose-specific IIB component (EC 2.7.1.69)
  gatC (SGO_1520): PTS system, galactose-specific IIC component (EC 2.7.1.69)
Operon pepQ
  Sites: AAAATAACGTTTTCAT at -142 (score 4.5); TTGGAAACACTTTCAA at -98 (score 4.3)
  pepQ (SGO_0771): Xaa-Pro dipeptidase (EC 3.4.13.9)
Operon treP-treA
  Site: TTGGTATCGTTTACAA at -89 (score 4.1)
  treP (SGO_1653): Trehalose-specific PTS system, IIABC components (EC 2.7.1.69)
  treA (SGO_1652): Trehalose-6-phosphate hydrolase (EC 3.2.1.93)
Operon acoA-acoB
  Site: TTGACAGGGTTTTCAT at -63 (score 4.4)
  acoA (SGO_1133): Acetoin dehydrogenase E1 component alpha-subunit (EC 1.2.4.-)
  acoB (SGO_1132): Acetoin dehydrogenase E1 component beta-subunit (EC 1.2.4.-)
Operon typA
  Site: ATGAAAACATTTACAC at -97 (score 4)
  typA (SGO_0669): GTP-binding protein TypA/BipA
Operon arcR
  Sites: TTGTAAGCGTATTTAT at -51 (score 4.4); ATAAAAGGGTTATTAT at -14 (score 3.8)
  arcR (SGO_1594): Arginine catabolism (ADI pathway) transcriptional regulator ArcR, Crp-Fnr family
Operon pfk-pyk
  Site: ATGAAAACGATTTATC at -92 (score 4.1)
  pfk (SGO_1340): 6-phosphofructokinase (EC 2.7.1.11)
  pyk (SGO_1339): Pyruvate kinase (EC 2.7.1.40)
Operon manL-manM-manN-manO
  Site: CTGAAAACGTTTTATA at -80 (score 4.6)
  manL (SGO_1679): PTS system, mannose-specific IIAB components
  manM (SGO_1680): PTS system, mannose-specific IIC component (EC 2.7.1.69)
  manN (SGO_1681): PTS system, mannose-specific IID component (EC 2.7.1.69)
  manO (SGO_1682): Putative regulator of the mannose operon, ManO
Operon hcaR
  Site: TTGAAAGGGTTTTCGT at -16 (score 4.2)
  hcaR (SGO_0633): Predicted NADH peroxidase transcriptional regulator
Operon pepD2
  Site: TTGGAAACGCTTGCAA at -125 (score 4.5)
  pepD2 (SGO_0724): Dipeptidase (EC 3.4.-.-)
Operon ldh
  Site: CTAAAAACGTTTACAT at -116 (score 4.6)
  ldh (SGO_1232): L-lactate dehydrogenase (EC 1.1.1.27)
Operon lacZ
  Sites: ATGAAAACGGCTTCAT at -119 (score 4.4); TTGGAAGCGGTTACTT at -29 (score 4.4)
  lacZ (SGO_1486): Beta-galactosidase (EC 3.2.1.23)
Operon yjbM-ppnK-yjbO
  Site: TTGAAAACGATTTATG at -82 (score 4.3)
  yjbM (SGO_1222): GTP pyrophosphokinase (EC 2.7.6.5)
  ppnK (SGO_1221): Predicted inorganic polyphosphate/ATP-NAD kinase
  yjbO (SGO_1220): Similar to ribosomal large subunit pseudouridine synthase D, Bacillus subtilis YjbO type
Operon atpE-atpB-atpF-atpH-atpA-atpG-atpD-atpC
  Site: TTAAAATCGCTTACAA at -96 (score 4.6)
  atpE (SGO_1548): ATP synthase C chain (EC 3.6.3.14)
  atpB (SGO_1547): ATP synthase A chain (EC 3.6.3.14)
  atpF (SGO_1546): ATP synthase B chain (EC 3.6.3.14)
  atpH (SGO_1545): ATP synthase delta chain (EC 3.6.3.14)
  atpA (SGO_1544): ATP synthase alpha chain (EC 3.6.3.14)
  atpG (SGO_1543): ATP synthase gamma chain (EC 3.6.3.14)
  atpD (SGO_1542): ATP synthase beta chain (EC 3.6.3.14)
  atpC (SGO_1541): ATP synthase epsilon chain (EC 3.6.3.14)
Operon acuB
  Site: ATGAAAGCGTTTGAAA at -70 (score 4.6)
  acuB (SGO_1625): Acetoin utilization protein AcuB
Operon arcD-arcT
  Site: AAATAAACATTTTCTT at -80 (score 3.9)
  arcD (SGO_1590): Arginine/ornithine antiporter
  arcT (SGO_1589): Xaa-His dipeptidase (EC 3.4.13.3)
Operon ptsG-rgfB
  Sites: ATGAAAACCCTTTACA at -96 (score 4); ATGCAAACGATTTCAT at -47 (score 4.7)
  ptsG (SGO_0505): PTS system glucose-specific EIICBA component (EC 2.7.1.69)
  rgfB (SGO_0506): Exodeoxyribonuclease III (EC 3.1.11.2)
Operon fbaA
  Site: GAGAAAGCGTTTTATA at -107 (score 4.1)
  fbaA (SGO_1745): Fructose-bisphosphate aldolase class II (EC 4.1.2.13)
Operon treR
  Site: TTGTAAACGATACCAA at -106 (score 4.1)
  treR (SGO_1654): Trehalose utilization transcriptional regulator TreR, GntR family
Operon ccpA
  Sites: TTGAAAGTGTTTCCAA at -82 (score 4.3); ATGAAAACGTTATTTT at -38 (score 4.5)
  ccpA (SGO_0773): Carbon catabolism global transcriptional regulator CcpA, LacI family
Operon apbE
  Sites: GTGAAAACGTTGTCTT at -100 (score 4.1); ATGAAAATGCTGACTT at 31 (score 4)
  apbE (SGO_1168): Predicted thiamine biosynthesis lipoprotein
Operon ackA
  Site: CTGAAAACGCTTAAAA at -26 (score 4.6)
  ackA (SGO_1916): Acetate kinase (EC 2.7.2.1)
Operon bgaC-agaB-agaC-agaD-agaE
  Site: ATGAAAGAGTTTTCTT at -48 (score 4.5)
  bgaC (SGO_0043): Beta-galactosidase (EC 3.2.1.23)
  agaB (SGO_0044): Predicted galactosamine-specific PTS, EIIB component (EC 2.7.1.69)
  agaC (SGO_0045): Predicted galactosamine-specific PTS, EIIC component (EC 2.7.1.69)
  agaD (SGO_0046): Predicted galactosamine-specific PTS, EIID component (EC 2.7.1.69)
  agaE (SGO_0047): Predicted galactosamine-specific PTS, EIIA component (EC 2.7.1.69)
Operon raiA
  Site: ATGAAAGCGTTATAAT at -63 (score 4.7)
  raiA (SGO_0610): Ribosome-associated protein Y
Operon livJ-livH-livM-livG-livF
  Site: AGGAAAACGTTATCAT at -109 (score 4.5)
  livJ (SGO_1630): Branched-chain amino acid ABC transporter, substrate-binding protein
  livH (SGO_1629): Branched-chain amino acid ABC transporter, permease protein 1
  livM (SGO_1628): Branched-chain amino acid ABC transporter, permease protein 2
  livG (SGO_1627): Branched-chain amino acid ABC transporter, ATP-binding protein 1
  livF (SGO_1626): Branched-chain amino acid ABC transporter, ATP-binding protein 2
Operon pgm
  Site: ATGAAAGCGATTAGAT at -83 (score 4.4)
  pgm (SGO_1215): Phosphoglucomutase (EC 5.4.2.2)
Operon pfl
  Sites: AAGAAAAGGCTTACAA at -115 (score 4.6); GTGTAAACGATTACTA at -83 (score 4.1)
  pfl (SGO_0247): Pyruvate formate-lyase (EC 2.3.1.54)
Operon glgB-glgC-glgD-glgA
  Site: TAGAAAACGCTTACAA at -28 (score 5.1)
  glgB (SGO_1554): 1,4-alpha-glucan (glycogen) branching enzyme, GH-13-type (EC 2.4.1.18)
  glgC (SGO_1553): Glucose-1-phosphate adenylyltransferase (EC 2.7.7.27)
  glgD (SGO_1552): Glucose-1-phosphate adenylyltransferase (EC 2.7.7.27)
  glgA (SGO_1551): Glycogen synthase, ADP-glucose transglucosylase (EC 2.4.1.21)
Operon yjbK
  Site: CATAAATCGTTTTCAA at -36 (score 4.3)
  yjbK (SGO_1223): Adenylate cyclase
Operon spxB
  Sites: CTTGAAGCGTTTTCAT at -76 (score 4.3); ATGGAAATGTTTTCAA at -54 (score 4.3)
  spxB (SGO_0292): Pyruvate oxidase (EC 1.2.3.3)
Operon pabB
  Sites: ATAAAACCGTTTTCAT at -98 (score 4.8); AAGAAAACGATTATTG at -48 (score 4)
  pabB (SGO_0307): Para-aminobenzoate synthase component I (EC 4.1.3.-); Anthranilate/para-aminobenzoate synthases component I/ Chorismate binding enzyme, putative
Operon naoX
  Site: TTGAAACCGCTAACAG at -67 (score 4.3)
  naoX (SGO_1167): Predicted NADH oxidase
Operon ptsH-ptsI
  Sites: TTGAAAAAGATTTCAA at -90 (score 4.4); TTGTAAGGGTTATCAA at -55 (score 4.3)
  ptsH (SGO_1556): Phosphotransferase system, HPr-related protein
  ptsI (SGO_1555): Phosphoenolpyruvate-protein kinase, PTS system component (EC 2.7.3.9)
Operon pgi
  Sites: TTGGAAGCGTTTTAAA at -85 (score 4.6); CGTAAAGCGTTATCAT at -44 (score 3.8)
  pgi (SGO_0154): Glucose-6-phosphate isomerase (EC 5.3.1.9)
Operon celB-celR-celA-SP_0309-celD
  Site: TTGATGGCGTTTTCAT at -61 (score 4.3)
  celB (SGO_1580): Cellobiose-specific PTS, component EIIB
  celR (SGO_1579): Cellobiose utilization transcriptional regulator CelR, BglG family
  celA (SGO_1578): Cellobiose-specific PTS, component EIIA
  SP_0309 (SGO_1577): Conserved hypothetical protein
  celD (SGO_1576): Cellobiose-specific PTS, component EIIC
Operon fruR-fruB-fruA
  Site: ATGTAAGCTGTTTCAG at -27 (score 4)
  fruR (SGO_1111): Fructose utilization transcriptional regulator FruR, DeoR family
  fruB (SGO_1112): 1-phosphofructokinase (EC 2.7.1.56)
  fruA (SGO_1113): Fructose-specific PTS system, IIABC component (EC 2.7.1.69)
Operon scrB-scrR
  Sites: TTGAAAGCGATTTTAT at -163 (score 4.8); CAGAAAACGTTTACTA at -53 (score 4.6)
  scrB (SGO_1858): Sucrose-6-phosphate hydrolase (EC 3.2.1.26)
  scrR (SGO_1859): Sucrose operon repressor ScrR, LacI family
Operon pflA
  Site: TATAAAACGTTTTCAG at -33 (score 4.6)
  pflA (SGO_1649): Pyruvate formate-lyase activating enzyme (EC 1.97.1.4)
Operon hexA
  Site: ATGTAAGCGATTACTC at -92 (score 4.1)
  hexA (SGO_0208): Endo-beta-N-acetylglucosaminidase (EC 3.2.1.96)
Operon nanR
  Site: ATAAAAACGCTTACTA at -35 (score 4.7)
  nanR (SGO_0127): Sialic acid utilization transcriptional regulator NanR, RpiR family
Operon nanE-yjgK-nanU-nanV-nanW-yjhC-nanA-nanK
  Site: TTGAAAGCGCTTTAAT at -76 (score 5.1)
  nanE (SGO_0118): N-acetylmannosamine-6-phosphate 2-epimerase (EC 5.1.3.9)
  yjgK (SGO_0119): Conserved hypothetical protein
  nanU (SGO_0120): N-acetylneuraminate ABC transporter, substrate-binding protein
  nanV (SGO_0121): N-acetylneuraminate ABC transporter, permease protein 1
  nanW (SGO_0122): N-acetylneuraminate ABC transporter, permease protein 2
  yjhC (SGO_0123): Predicted oxidoreductase (EC 1.1.1.-)
  nanA (SGO_0124): N-acetylneuraminate lyase (EC 4.1.3.3)
  nanK (SGO_0125): N-acetylmannosamine kinase (EC 2.7.1.60)
Operon eno
  Site: AAAAAAACGCTTATTT at -63 (score 4.2)
  eno (SGO_1426): Enolase (EC 4.2.1.11)
Operon yuel
  Site: AAATAAGCGTTTTTTT at -107 (score 4.2)
  yuel (SGO_1427): Conserved hypothetical protein
Operon pepD
  Site: TTGAAAGCGTTTGCAA at -95 (score 4.9)
  pepD (SGO_0162): Dipeptidase
Operon yrhG
  Site: AAGAAAACGATTTCGT at -69 (score 4.3)
  yrhG (SGO_1137): Predicted permease
Operon merA
  Site: CTCAAAACGTATACAT at -122 (score 3.8)
  merA (SGO_1283): Mercuric ion reductase (EC 1.16.1.1)
Operon cas5-2-cas1-cas2-str0660
  Site: CAGAAACCCCTTACAT at -85 (score 4)
  cas5-2 (SGO_1381): CRISPR/Cas system-associated protein Cas9
  cas1 (SGO_1380): CRISPR/Cas system-associated protein Cas1
  cas2 (SGO_1379): CRISPR/Cas system-associated protein Cas2
  str0660 (SGO_1378): hypothetical protein
Operon pepD
  Site: TTGTAAACGCTTGCAA at -125 (score 4.8)
  pepD (SGO_0721): Dipeptidase
Operon lacT-lacF-lacE-lacG
  Site: AAGTAAGGGTTTACAT at -176 (score 4.5)
  lacT (SGO_1515): Predicted transcription antiterminator LacT, BglG family
  lacF (SGO_1514): Lactose-specific PTS system, IIA component (EC 2.7.1.69)
  lacE (SGO_1513): Lactose-specific PTS system, IIBC component (EC 2.7.1.69)
  lacG (SGO_1512): 6-phospho-beta-galactosidase (EC 3.2.1.85)
Operon gbp
  Site: ATGAAAGCGTATACAA at -36 (score 4.8)
  gbp (SGO_0477): Glucan binding protein
Operon gbp
  Site: ATGAAAGCGTATACAA at -37 (score 4.8)
  gbp (SGO_0478): Glucan binding protein
Operon rpiA-deoB-punA
  Site: AGGAAAATGCTTTCAT at -120 (score 4.3)
  rpiA (SGO_1265): Ribose 5-phosphate isomerase A (EC 5.3.1.6)
  deoB (SGO_1264): Phosphopentomutase (EC 5.4.2.7)
  punA (SGO_1263): Purine nucleoside phosphorylase (EC 2.4.2.1)
Operon arcA-arcB
  Site: AAGAAAACGCTTCAAA at -168 (score 4.5)
  arcA (SGO_1593): Arginine deiminase (EC 3.5.3.6)
  arcB (SGO_1592): Ornithine carbamoyltransferase (EC 2.1.3.3)
Operon msmK
  Site: TATAAAACGCTTTCAA at -51 (score 4.9)
  msmK (SGO_0352): Multiple sugar ABC transporter, ATP-binding protein
Operon coaA
  Site: TGTAAATCGTTTACAT at -74 (score 4.1)
  coaA (SGO_1077): Pantothenate kinase (EC 2.7.1.33)

Biological process: Global catabolite repression
Effector: Fructose-1,6-bisphosphate; HPr, phosphocarrier protein
Regulator family: LacI
Regulator locus tag: SGO_0773
Regulog: CcpA - Streptococcaceae
